multiple antibiotic resistance protein
KEGG ortholog K05595
Symbol: marC

[Functional classification]
* KEGG Orthology (KO) > Brite Hierarchies > Protein families: signaling and cellular processes > Transporters
* Transporters > Other transporters > Electrochemical potential-driven transporters

[Genes in model organisms]
* Escherichia coli K-12 MG1655: marC
* Bacillus subtilis subsp. subtilis 168: yvbG
* Pseudomonas aeruginosa PAO1: PA4857, PA5205

[Cross-references]
* COG: COG2095
* TC: 2.A.95.1

[References]
* McDermott PF et al. The marC gene of Escherichia coli is not involved in multiple antibiotic resistance. Antimicrob Agents Chemother 52:382-3 (2008) doi:10.1128/AAC.00930-07
